Pathway figure: Different signaling pathways affected by the probiotic strains with anti-obesity or anti-diabetic properties in C
Paper: Caenorhabditis elegans as a Screening Model for Probiotics with Properties against Metabolic Syndrome. Ignacio Goyache, et al. Int J Mol Sci. 2024 Jan;25(2). PMC10816037, F1
Text mining of the figure suggests these Homo sapiens genes: ACOX1, IST1, AKT1, PPARA

Caption: Schematic representation of different signaling pathways affected by the probiotic strains with anti-obesity or anti-diabetic properties in C. elegans. The figure includes a representation of the IIS signaling pathway, fatty acid synthesis, fatty acid β-oxidation, and oxidative stress responses
